MNXR121063: reaction in the MetaNetX namespace

Reaction: (25R)-3-oxocholest-4-en-26-al (MNXM145953) + 2 an oxidized ferredoxin [iron-sulfur] cluster (MNXM178) + 2 H2O (WATER) = (25R)-3-oxocholest-4-en-26-ol (MNXM145954) + 2 a reduced ferredoxin [iron-sulfur] cluster (MNXM169) + 2 H(+) (MNXM1) + O2 (MNXM735438)
Mass and charge balanced.
Compounds:
- (25R)-3-oxocholest-4-en-26-al (MNXM145953; chebi:83862), C27H42O2, charge 0, SMILES C[C@H](CCC[C@@H](C)C=O)[C@H]1CC[C@H]2[C@@H]3CCC4=CC(=O)CC[C@]4(C)[C@H]3CC[C@]12C
- an oxidized ferredoxin [iron-sulfur] cluster (MNXM178; metacycM:Oxidized-ferredoxins), Fe2S2*8, charge 2, SMILES [*][*][Fe+3]1([*][*])[S-2][Fe+3]([*][*])([*][*])[S-2]1
- H2O (WATER; mnx:WATER), H2O, charge 0, SMILES [H]O[H]
- (25R)-3-oxocholest-4-en-26-ol (MNXM145954; chebi:83861), C27H44O2, charge 0, SMILES C[C@@H](CO)CCC[C@@H](C)[C@H]1CC[C@H]2[C@@H]3CCC4=CC(=O)CC[C@]4(C)[C@H]3CC[C@]12C
- a reduced ferredoxin [iron-sulfur] cluster (MNXM169; metacycM:Reduced-ferredoxins), Fe2S2*8, charge 1, SMILES [*][*][Fe+2]1([*][*])[S-2][Fe+3]([*][*])([*][*])[S-2]1
- H(+) (MNXM1; mnx:PROTON), H, charge 1, SMILES [H+]
- O2 (MNXM735438; chebi:15379), O2, charge 0, SMILES O=O

The same reaction in each source database:
- MetaCyc RXN-17647: (25R)-26-hydroxycholest-4-en-3-one + 2 a reduced ferredoxin [iron-sulfur] cluster + 2 H+ + dioxygen => (25R)-26-oxocholest-4-en-3-one + 2 an oxidized ferredoxin [iron-sulfur] cluster + 2 H2O
